Pathway figure: Metabolic changes induced by DOXO in cardiomyocytes
Paper: Metabolic Aspects of Anthracycline Cardiotoxicity. Michele Russo, et al. Curr Treat Options Oncol. 2021;22(2):18. PMC7864817, F1
Candidate Homo sapiens genes, from OCR of the figure and alias matching: IRS1, AKT2, AKT1, MTOR, ULK1, BCL2
Candidate Mus musculus genes, from OCR of the figure and alias matching: oh, Akt2, Akt1, Mtor, Ulk1, Bcl2

Caption: Metabolic changes induced by DOXO in cardiomyocytes. DOXO interferes with Fe2+ metabolism, leading to activation of ferroptosis through ROS production, disruption of IRP-1 activity, and iron accumulation into mitochondria. These events are hallmarks of mitochondrial dysfunction that leads to a block of fatty acid oxidation (FAO) and an increase in glycolysis, as a consequence of AMPK inhibition. Acetyl-CoA carboxylase (ACC), a direct downstream target inhibited by AMPK, is overactivated and catalyzes the formation of Malonyl-CoA, blocking FAO irreversibly. At the plasma membrane, DOXO promotes glucose uptake via GLUT4 through insulin-mediated activation of AMPK and AKT2. In addition, DOXO increases the expression of GLUT1, an insulin-independent glucose transporter, normally absent in the adult heart. Following the insulin desensitization induced by tumor-secreted factors, AKT1 signaling is disrupted and promotes FOXO1 nuclear translocation, inducing the activation of the apoptotic pathway through the expression of pro-apoptotic members of the Bcl-2 family. Finally, DOXO cardiotoxicity has been linked to autophagy dysregulation. DOXO inhibits autophagy by activating mTOR or by blocking AMPK, resulting in accumulation of undegraded autophagosomes and mitochondrial dysfunction with increased production of ROS. This figure was created with BioRender.com.
